S-donor (cpd17287) in ModelSEED biochemistry

Synonyms: (S); Sulfur donor; sulfur donor

KEGG C17023

Consumed in:
- O-Phosphoseryl-tRNA(Cys) + S-donor <=> Phosphate + L-Cysteinyl-tRNA(Cys) (rxn14388, EC 2.5.1.73)
- 2 S-donor + Precursor Z <=> Molybdopterin (rxn16232)
- 2 S-Adenosyl-L-methionine + Dethiobiotin + S-donor <=> 2 L-Methionine + 2 H+ + BIOT + 2 5'-Deoxyadenosine (rxn32031, EC 2.8.1.6)
- Dethiobiotin + S-donor <=> 2 H+ + 9-mercaptodesthiobiotin (rxn32660, EC 2.8.1.6)
- 2 S-Adenosyl-L-methionine + 2 H+ + Dethiobiotin + 2 e- + S-donor <=> 2 L-Methionine + BIOT + 2 5'-Deoxyadenosine (rxn39281)
- 2 S-Adenosyl-L-methionine + Protein N6-(octanoyl)lysine + 2 S-donor <=> 2 L-Methionine + 2 5'-Deoxyadenosine + Protein N6-(lipoyl)lysine (rxn39856)
- 2 S-Adenosyl-L-methionine + Octanoyl-ACP + 2 S-donor <=> 2 L-Methionine + 2 5'-Deoxyadenosine + Lipoyl-ACP (rxn39857)
- 2 S-Adenosyl-L-methionine + tRNA containing 6-isopentenyladenosine + S-donor <=> S-Adenosyl-homocysteine + L-Methionine + 5'-Deoxyadenosine + 2-Methylthio-N6-dimethylallyladenine in tRNA (rxn40391, EC 2.8.4.3)
- S-Adenosyl-L-methionine + tRNA containing 6-isopentenyladenosine + S-donor <=> L-Methionine + 5'-Deoxyadenosine + 2-Thio-N6-dimethylallyladenine in tRNA (rxn40392)
- 2 S-Adenosyl-L-methionine + S-donor + N6-L-Threonylcarbamoyladenine in tRNA <=> S-Adenosyl-homocysteine + L-Methionine + 5'-Deoxyadenosine + 2-Methylthio-N6-L-threonylcarbamoyladenine in tRNA (rxn40395, EC 2.8.4.5)
- S-Adenosyl-L-methionine + S-donor + N6-L-Threonylcarbamoyladenine in tRNA <=> L-Methionine + 5'-Deoxyadenosine + 2-Thio-N6-L-threonylcarbamoyladenine in tRNA (rxn40396)
- 2 S-Adenosyl-L-methionine + Peptide L-aspartate + S-donor <=> S-Adenosyl-homocysteine + L-Methionine + 5'-Deoxyadenosine + [Ribosomal protein S12]-3-methylthioaspartate (rxn40398, EC 2.8.4.4)
- S-Adenosyl-L-methionine + Peptide L-aspartate + S-donor <=> L-Methionine + 5'-Deoxyadenosine + [Ribosomal protein S12]-3-thioaspartate (rxn40399)
- NAD + Glycine + S-donor <=> 3 H2O + Nicotinamide + 2-carboxylate-4-methyl-5-beta-(ethyl adenosine 5-diphosphate) thiazole (rxn40427)